A KEGG ortholog group

Pathways
  Motor proteins (map04814)
  Amyotrophic lateral sclerosis (map05014)
  Huntington disease (map05016)
  Pathways of neurodegeneration - multiple diseases (map05022)

Diseases
  Congenital mirror movements (H01287)

Functional classification
  KEGG Orthology (KO) > Brite Hierarchies > Protein families: signaling and cellular processes > Cilium and associated proteins
  KEGG Orthology (KO) > Brite Hierarchies > Protein families: signaling and cellular processes > Cytoskeleton proteins
  Cilium and associated proteins > Motile cilia and associated proteins > Dynein arm
  Cytoskeleton proteins > Eukaryotic cytoskeleton proteins > Microtubules > Tubulin-binding proteins > Dyneins

The ortholog described above: dynein axonemal light chain 4
KEGG ortholog K10412
Symbol: DNAL4

Genes in model organisms
  Homo sapiens (human): DNAL4
  Mus musculus (house mouse): Dnal4
  Drosophila melanogaster (fruit fly): CG8407
  Rattus norvegicus (rat): Dnal4
  Danio rerio (zebrafish): dnal4b, dnal4a

References
  Ahmed I et al. Identification of a homozygous splice site mutation in the dynein axonemal light chain 4 gene on 22q13.1 in a large consanguineous family from Pakistan with congenital mirror movement disorder. Hum Genet 133:1419-29 (2014) doi:10.1007/s00439-014-1475-8
